Organism: Bos taurus
Type: enzyme
General function: Involved in iron ion binding

## Associated metabolites
trans-Aconitic acid

Protein: LEPREL1 protein (gene LEPREL1, UniProt A6QLY3, BMDBP01719)